RIBC1 (Homo sapiens): relations recorded in Comparative Toxicogenomics Database
Gene-to-gene relations here were derived automatically, often by joining two papers through a shared chemical. They need not mean that one gene acts on the other.

RIBC1 has its expression controlled by NOG [PMID 27188386].
RIBC1 is affected by 17beta-estradiol [PMID 11179685, 31614463, 32145629, 32622090]; 2,3,7,8-tetrachlorodibenzodioxine [PMID 11179685]; 3,3'-diindolylmethane [PMID 11179685]; CGP 52608 [PMID 28238834]; bis(2-ethylhexyl) phthalate [PMID 31163220]; dorsomorphin [PMID 27188386]; pentanal [PMID 26079696]; sodium arsenite [PMID 34032870]; valproic acid [PMID 29154799]; vorinostat [PMID 26272509, 27188386].
RIBC1 is in a complex with RORA.